Alginate
KEGG glycan G00316
Also called: Alginic acid; (LGulA)3 (ManA)3

Properties:
  Mass: 1074.8
  Composition: (LGulA)3 (ManA)3

Comment:
  Same as: C01768 D02324

Cross-references:
  CCSD
  :
  2822
  4152
  4505
  4847
  4863
  7897
  7928
  31097
  31193
  31362
  31907
  36796
  37158
  37519
  39644
  41655
  42935
  42947
  43089
  43116
  43416
  44569
  44762
  45914
  46940
  46951
  47030
  48708
  48769
  49098
  49327
  49352
  49377
  49420
  50046
  GlyTouCan:
  G24887UC
  JCGGDB:
  JCGG-STR008001
